TCA cycle (aka Krebs or citric acid cycle)
Organism: Homo sapiens. WikiPathways WP78.
Classified as: citric acid cycle pathway; classic metabolic pathway

The citric acid cycle, also known as the tricarboxylic acid cycle (TCA cycle) or the Krebs cycle, (or rarely, the Szent-Gyorgyi-Krebs cycle) is a series of enzyme-catalysed chemical reactions of central importance in all living cells that use oxygen as part of cellular respiration. In eukaryotes, the citric acid cycle occurs in the matrix of the mitochondrion. The components and reactions of the citric acid cycle were established by seminal work from both Albert Szent-Gyorgyi and Hans Krebs). 
Source: [Wikipedia]((https://en.wikipedia.org/wiki/Citric_acid_cycle))

Proteins on this pathway have targeted assays available via the CPTAC Assay Portal

Steps of the pathway:
- [Metabolism of amino acids] -> acetyl-CoA (dashed line)
- [Degradation of fatty acids] -> acetyl-CoA (dashed line)
- [Glucose metabolism] -> acetyl-CoA (dashed line)
- [Urea cycle] -> fumarate (dashed line)
- fumarate <=> (S)-malate (also taking part, side not shown in the drawing: water; catalysed by FH)
- (S)-malate <=> oxaloacetate (also taking part, side not shown in the drawing: NAD, NADH; catalysed by MDH2; PMID 7730305, 7730304)
- oxaloacetate + acetyl-CoA => citrate + CoA (also taking part, side not shown in the drawing: water; catalysed by CS; PMID 7060582)
- citrate -> [Fatty acid synthesis] (dashed line)
- cis-aconitate <=> citrate (also taking part, side not shown in the drawing: water; catalysed by ACO2; PMID 13018271, 949837)
- D-threo-Isocitrate <=> cis-aconitate (also taking part, side not shown in the drawing: water; catalysed by ACO2; PMID 13018271, 949837)
- D-threo-Isocitrate + NAD => 2-oxoglutarate + CO₂ + NADH (catalysed by (IDH3B, IDH3G, IDH3A); PMID 8187868, 3724458)
- 2-oxoglutarate + CO₂ + NADPH => D-threo-Isocitrate + NADP (catalysed by IDH2; PMID 8187868, 3052428, 7961626, 12234803)
- 2-oxoglutarate + NAD + CoA => succinyl-CoA + CO₂ + NADH (catalysed by (DLST, DLD, OGDH); PMID 10672230)
- succinyl-CoA + (GDP, Pi) => succinate + (GTP, CoA) (catalysed by SUCLG2:SUCLG1 complex; PMID 9765290)
- succinyl-CoA + (ADP, Pi) => succinate + (ATP, CoA) (catalysed by SUCLA2:SUCLG1 complex)
- succinate + ubiquinone-10 => fumarate + ubiquinol-10 (catalysed by (SDHA, SDHC, SDHD, SDHB))
- succinate -> [Electron transport chain] (dashed line)
- succinate + (GTP, CoA) => succinyl-CoA + (GDP, Pi) (catalysed by SUCLG2:SUCLG1 complex; PMID 9765290)
- succinate + (ATP, CoA) => succinyl-CoA + (ADP, Pi) (catalysed by SUCLA2:SUCLG1 complex)

Gene products (18): IDH3B, SDHA, SUCLG2, ACO2, SUCLG1, DLST, IDH3G, SDHC, IDH2, SDHD, SDHB, CS, IDH3A, DLD, OGDH, FH, MDH2, SUCLA2

Small molecules: GTP, GDP, CO₂, water, NADH, oxaloacetate, ubiquinone-10, cis-aconitate, NADP, D-threo-Isocitrate, NAD, ubiquinol-10, (S)-malate, succinate, ATP, CoA, acetyl-CoA, 2-oxoglutarate, ADP, NADPH, citrate, fumarate, succinyl-CoA, Pi

Linked pathways: Degradation of fatty acids; Metabolism of amino acids; Electron transport chain; Urea cycle; Fatty acid synthesis; Glucose metabolism
Diagram labels: Mitochondrion
Notes on components:
- GTP: The ChEBI ID with the correct charge is: 37565
- GDP: The ChEBI ID with the correct charge is: 58189
- NADH: The ChEBI ID with the correct charge is: 57945
- cis-aconitate: The ChEBI ID with the correct charge is: 16383
- D-threo-Isocitrate: The ChEBI ID with the correct charge is: 15562
- [Metabolism of amino acids]: Not all metabolic pathways of amino acids are connected to the TCa cycle.
- succinate: The ChEBI ID with the correct charge is: 30031
- ATP: The ChEBI ID with the correct charge is: 30616
- CoA: The ChEBI ID with the correct charge is: 57287
- acetyl-CoA: The ChEBI ID with the correct charge is: 57288
- ADP: The ChEBI ID with the correct charge is: 456216
- NADPH: The ChEBI ID with the correct charge is: 57783
- succinyl-CoA: The ChEBI ID with the correct charge is: 57292
Literature for components:
- SUCLG2: PMID 15234968
References:
- Johnson JD et al. (1998) Characterization of the ATP- and GTP-specific succinyl-CoA synthetases in pigeon. The enzymes incorporate the same alpha-subunit. J Biol Chem. PMID 9765290
- Des Rosiers C et al. (1995) Isotopomer analysis of citric acid cycle and gluconeogenesis in rat liver. Reversibility of isocitrate dehydrogenase and involvement of ATP-citrate lyase in gluconeogenesis. J Biol Chem. PMID 7730304
- Hoek JB et al. (1988) Physiological roles of nicotinamide nucleotide transhydrogenase. Biochem J. PMID 3052428
- Liu TC et al. (1993) Identification of two missense mutations in a dihydrolipoamide dehydrogenase-deficient patient. Proc Natl Acad Sci U S A. PMID 8506365
- Greksák M et al. (1982) Citrate synthesis in intact rat-liver mitochondria is irreversible. Eur J Biochem. PMID 7060582
- Des Rosiers C et al. (1994) Reversibility of the mitochondrial isocitrate dehydrogenase reaction in the perfused rat liver. Evidence from isotopomer analysis of citric acid cycle intermediates. J Biol Chem. PMID 7961626
- Gabriel JL et al. (1986) Activity of purified NAD-specific isocitrate dehydrogenase at modulator and substrate concentrations approximating conditions in mitochondria. Metabolism. PMID 3724458
- Krebs, H. A. et al. (1937) The Role of Citric Acid in Intermediate Metabolism in Animal Tissues. Enzymologia. PMID 6998725
- Comte B et al. (2002) Reverse flux through cardiac NADP(+)-isocitrate dehydrogenase under normoxia and ischemia. Am J Physiol Heart Circ Physiol. PMID 12234803
- Sheu KF et al. (1999) The alpha-ketoglutarate dehydrogenase complex. Ann N Y Acad Sci. PMID 10672230
- Lambeth DO et al. (2004) Expression of two succinyl-CoA synthetases with different nucleotide specificities in mammalian tissues. J Biol Chem. PMID 15234968
- Fernandez CA et al. (1995) Modeling of liver citric acid cycle and gluconeogenesis based on 13C mass isotopomer distribution analysis of intermediates. J Biol Chem. PMID 7730305
- Krebs HA et al. (1952) The conversion of citrate into cis-aconitate and isocitrate in the presence of aconitase. Biochem J. PMID 13018271
- Sazanov LA et al. (1994) Proton-translocating transhydrogenase and NAD- and NADP-linked isocitrate dehydrogenases operate in a substrate cycle which contributes to fine regulation of the tricarboxylic acid cycle activity in mitochondria. FEBS Lett. PMID 8187868
- Lawson AM et al. (1976) Urinary organic acids in man. I. Normal patterns. Clin Chem. PMID 949837